ModelSEED biochemistry: compounds

L-glutaminyl-[histone H2A] (cpd42379): reaction: S-Adenosyl-L-methionine + L-glutaminyl-[histone H2A] <=> S-Adenosyl-homocysteine + H+ + N(5)-methyl-L-glutaminyl-[histone H2A] (rxn53039)
N(5)-methyl-L-glutaminyl-[histone H2A] (cpd42380): reaction: S-Adenosyl-L-methionine + L-glutaminyl-[histone H2A] <=> S-Adenosyl-homocysteine + H+ + N(5)-methyl-L-glutaminyl-[histone H2A] (rxn53039)
a 2'-deoxyuridine in single-stranded DNA (cpd42382): reaction: H2O + H+ + a 2'-deoxycytidine in single-stranded DNA <=> NH3 + a 2'-deoxyuridine in single-stranded DNA (rxn53048)
N(3)-methylcytidine(32) in tRNA(Ser) (cpd42383): reaction: S-Adenosyl-L-methionine + cytidine(32) in tRNA(Ser) <=> S-Adenosyl-homocysteine + H+ + N(3)-methylcytidine(32) in tRNA(Ser) (rxn53050)
N(3)-methylcytidine(32) in tRNA(Thr) (cpd42384): reaction: S-Adenosyl-L-methionine + cytidine(32) in tRNA(Thr) <=> S-Adenosyl-homocysteine + H+ + N(3)-methylcytidine(32) in tRNA(Thr) (rxn53051)
cytidine(32) in tRNA(Ser) (cpd42385): reaction: S-Adenosyl-L-methionine + cytidine(32) in tRNA(Ser) <=> S-Adenosyl-homocysteine + H+ + N(3)-methylcytidine(32) in tRNA(Ser) (rxn53050)
cytidine(32) in tRNA(Thr) (cpd42386): reaction: S-Adenosyl-L-methionine + cytidine(32) in tRNA(Thr) <=> S-Adenosyl-homocysteine + H+ + N(3)-methylcytidine(32) in tRNA(Thr) (rxn53051)
cytidine(8) in tRNA (cpd42387): reaction: H2O + H+ + cytidine(8) in tRNA <=> NH3 + uridine(8) in tRNA (rxn53052)
uridine(8) in tRNA (cpd42388): reaction: H2O + H+ + cytidine(8) in tRNA <=> NH3 + uridine(8) in tRNA (rxn53052)
adenosine(37) in tRNA(Ala) (cpd42389): reaction: H2O + H+ + adenosine(37) in tRNA(Ala) <=> NH3 + inosine(37) in tRNA(Ala) (rxn53053)
inosine(37) in tRNA(Ala) (cpd42390): reaction: H2O + H+ + adenosine(37) in tRNA(Ala) <=> NH3 + inosine(37) in tRNA(Ala) (rxn53053)
L-lysyl-[ribulose-1,5-bisphosphate carboxylase] (cpd42391): reaction: 3 S-Adenosyl-L-methionine + L-lysyl-[ribulose-1,5-bisphosphate carboxylase] <=> 3 S-Adenosyl-homocysteine + 3 H+ + N(6),N(6),N(6)-trimethyl-L-lysyl-[ribulose-1,5-bisphosphate carboxylase] (rxn53057)
N(6),N(6),N(6)-trimethyl-L-lysyl-[ribulose-1,5-bisphosphate carboxylase] (cpd42392): reaction: 3 S-Adenosyl-L-methionine + L-lysyl-[ribulose-1,5-bisphosphate carboxylase] <=> 3 S-Adenosyl-homocysteine + 3 H+ + N(6),N(6),N(6)-trimethyl-L-lysyl-[ribulose-1,5-bisphosphate carboxylase] (rxn53057)
[fructose-bisphosphate aldolase]-L-lysine (cpd42393): reaction: 3 S-Adenosyl-L-methionine + [fructose-bisphosphate aldolase]-L-lysine <=> 3 S-Adenosyl-homocysteine + 3 H+ + [fructose-bisphosphate aldolase]-N(6),N(6),N(6)-trimethyl-L-lysine (rxn53058)
[fructose-bisphosphate aldolase]-N(6),N(6),N(6)-trimethyl-L-lysine (cpd42394): reaction: 3 S-Adenosyl-L-methionine + [fructose-bisphosphate aldolase]-L-lysine <=> 3 S-Adenosyl-homocysteine + 3 H+ + [fructose-bisphosphate aldolase]-N(6),N(6),N(6)-trimethyl-L-lysine (rxn53058)
guanosine(6) in tRNA (cpd42397): reaction: S-Adenosyl-L-methionine + guanosine(6) in tRNA <=> S-Adenosyl-homocysteine + H+ + N(2)-methylguanosine(6) in tRNA (rxn53078)
N(2)-methylguanosine(6) in tRNA (cpd42398): reaction: S-Adenosyl-L-methionine + guanosine(6) in tRNA <=> S-Adenosyl-homocysteine + H+ + N(2)-methylguanosine(6) in tRNA (rxn53078)
uridine in snRNA (cpd42399): reaction: uridine in snRNA <=> pseudouridine in snRNA (rxn53080)
pseudouridine in snRNA (cpd42400): reaction: uridine in snRNA <=> pseudouridine in snRNA (rxn53080)
cytidine(60) in tRNA(Asp) (cpd42403): reaction: S-Adenosyl-L-methionine + cytidine(60) in tRNA(Asp) <=> S-Adenosyl-homocysteine + H+ + 5-methylcytidine(60) in tRNA(Asp) (rxn53089)
cytidine(61) in tRNA(Asp) (cpd42404): reaction: S-Adenosyl-L-methionine + cytidine(61) in tRNA(Asp) <=> S-Adenosyl-homocysteine + H+ + 5-methylcytidine(61) in tRNA(Asp) (rxn53090)
cytidine(62) in tRNA(Asp) (cpd42405): reaction: S-Adenosyl-L-methionine + cytidine(62) in tRNA(Asp) <=> S-Adenosyl-homocysteine + H+ + 5-methylcytidine(62) in tRNA(Asp) (rxn53091)
5-methylcytidine(60) in tRNA(Asp) (cpd42406): reaction: S-Adenosyl-L-methionine + cytidine(60) in tRNA(Asp) <=> S-Adenosyl-homocysteine + H+ + 5-methylcytidine(60) in tRNA(Asp) (rxn53089)
5-methylcytidine(61) in tRNA(Asp) (cpd42407): reaction: S-Adenosyl-L-methionine + cytidine(61) in tRNA(Asp) <=> S-Adenosyl-homocysteine + H+ + 5-methylcytidine(61) in tRNA(Asp) (rxn53090)
5-methylcytidine(62) in tRNA(Asp) (cpd42408): reaction: S-Adenosyl-L-methionine + cytidine(62) in tRNA(Asp) <=> S-Adenosyl-homocysteine + H+ + 5-methylcytidine(62) in tRNA(Asp) (rxn53091)
cytidine(48) in tRNA(Asp) (cpd42412): reaction: S-Adenosyl-L-methionine + cytidine(48) in tRNA(Asp) <=> S-Adenosyl-homocysteine + H+ + 5-methylcytidine(48) in tRNA(Asp) (rxn53092)
cytidine(49) in tRNA(Asp) (cpd42413): reaction: S-Adenosyl-L-methionine + cytidine(49) in tRNA(Asp) <=> S-Adenosyl-homocysteine + H+ + 5-methylcytidine(49) in tRNA(Asp) (rxn53093)
5-methylcytidine(48) in tRNA(Asp) (cpd42414): reaction: S-Adenosyl-L-methionine + cytidine(48) in tRNA(Asp) <=> S-Adenosyl-homocysteine + H+ + 5-methylcytidine(48) in tRNA(Asp) (rxn53092)
5-methylcytidine(49) in tRNA(Asp) (cpd42415): reaction: S-Adenosyl-L-methionine + cytidine(49) in tRNA(Asp) <=> S-Adenosyl-homocysteine + H+ + 5-methylcytidine(49) in tRNA(Asp) (rxn53093)
a 5'-end (N(7)-methyl 5'-triphosphoguanosine)-(2'-O-methyl-purine-ribonucleoside) in mRNA (cpd42417): reaction: S-Adenosyl-L-methionine + a 5'-end (N(7)-methyl 5'-triphosphoguanosine)-(purine-ribonucleoside) in mRNA <=> S-Adenosyl-homocysteine + H+ + a 5'-end (N(7)-methyl 5'-triphosphoguanosine)-(2'-O-methyl-purine-ribonucleoside) in mRNA (rxn49290)
L-methionyl-[F-actin] (cpd42418): reaction: NADPH + O2 + H+ + L-methionyl-[F-actin] <=> H2O + NADP + L-methionyl-(R)-S-oxide-[F-actin] (rxn53121)
L-methionyl-(R)-S-oxide-[F-actin] (cpd42419): reaction: NADPH + O2 + H+ + L-methionyl-[F-actin] <=> H2O + NADP + L-methionyl-(R)-S-oxide-[F-actin] (rxn53121)
L-methionyl(47)-(R)-S-oxide-[F-actin] (cpd42420): reaction: NADPH + O2 + H+ + L-methionyl(47)-[F-actin] <=> H2O + NADP + L-methionyl(47)-(R)-S-oxide-[F-actin] (rxn52827)
O-(N-acetyl-alpha-D-glucosaminyl)-L-tyrosyl-[protein] (cpd42421): reaction: UDP-N-acetylglucosamine + L-tyrosyl-[protein] <=> UDP + H+ + O-(N-acetyl-alpha-D-glucosaminyl)-L-tyrosyl-[protein] (rxn53167)
a 5'-end adenosine-5'-diphospho-5'-(2'-deoxyribonucleoside)-DNA (cpd42424): reaction: H2O + a 5'-end adenosine-5'-diphospho-5'-(2'-deoxyribonucleoside)-DNA <=> AMP + 2 H+ + a 5'-end 5'-monophospho-2'-deoxyribonucleoside-DNA (rxn53264)
a 5'-end adenosine-5'-diphospho-5'-ribonucleoside-2'-deoxyribonucleotide-DNA (cpd42425): reaction: H2O + a 5'-end adenosine-5'-diphospho-5'-ribonucleoside-2'-deoxyribonucleotide-DNA <=> AMP + 2 H+ + a 5'-end 5'-monophospho-ribonucleoside-2'-deoxyribonucleotide-DNA (rxn53265)
a 5'-end 5'-monophospho-ribonucleoside-2'-deoxyribonucleotide-DNA (cpd42426): reaction: H2O + a 5'-end adenosine-5'-diphospho-5'-ribonucleoside-2'-deoxyribonucleotide-DNA <=> AMP + 2 H+ + a 5'-end 5'-monophospho-ribonucleoside-2'-deoxyribonucleotide-DNA (rxn53265)
a 5'-end guanosine-5'-diphospho-5'-(2'-deoxyribonucleoside)-DNA (cpd42428): reaction: H2O + a 5'-end guanosine-5'-diphospho-5'-(2'-deoxyribonucleoside)-DNA <=> 2 H+ + GMP + a 5'-end 5'-monophospho-2'-deoxyribonucleoside-DNA (rxn53266)
a 3'-end 2'-deoxyribonucleotide-3'-diphospho-5'-guanosine-DNA (cpd42429): reaction: H2O + a 3'-end 2'-deoxyribonucleotide-3'-diphospho-5'-guanosine-DNA <=> 2 H+ + GMP + a 3'-end 2'-deoxyribonucleotide 3'-phosphate-DNA (rxn53267)
a 3'-end 2'-deoxyribonucleotide 3'-phosphate-DNA (cpd42430): reaction: H2O + a 3'-end 2'-deoxyribonucleotide-3'-diphospho-5'-guanosine-DNA <=> 2 H+ + GMP + a 3'-end 2'-deoxyribonucleotide 3'-phosphate-DNA (rxn53267)
3-O-(N-acetyl-beta-D-galactosaminyl-(1->3)-N-acetyl-beta-D-glucosaminyl-(1->4)-alpha-D-mannosyl)-L-seryl-[protein] (cpd42432): reaction: ATP + 3-O-(N-acetyl-beta-D-galactosaminyl-(1->3)-N-acetyl-beta-D-glucosaminyl-(1->4)-alpha-D-mannosyl)-L-seryl-[protein] <=> ADP + H+ + 3-O-(N-acetyl-beta-D-galactosaminyl-(1->3)-N-acetyl-beta-D-glucosaminyl-(1->4)-6-O-phospho-alpha-D-mannosyl)-L-seryl-[protein] (rxn53335)
3-O-(N-acetyl-beta-D-galactosaminyl-(1->3)-N-acetyl-beta-D-glucosaminyl-(1->4)-6-O-phospho-alpha-D-mannosyl)-L-seryl-[protein] (cpd42433): reaction: ATP + 3-O-(N-acetyl-beta-D-galactosaminyl-(1->3)-N-acetyl-beta-D-glucosaminyl-(1->4)-alpha-D-mannosyl)-L-seryl-[protein] <=> ADP + H+ + 3-O-(N-acetyl-beta-D-galactosaminyl-(1->3)-N-acetyl-beta-D-glucosaminyl-(1->4)-6-O-phospho-alpha-D-mannosyl)-L-seryl-[protein] (rxn53335)
[ThiI sulfur-carrier protein]-L-cysteine (cpd42441): reaction: ATP + H+ + 2 reduced [2Fe-2S]-[ferredoxin] + [ThiI sulfur-carrier protein]-S-sulfanyl-L-cysteine + a uridine in tRNA <=> PPi + AMP + 2 oxidized [2Fe-2S]-[ferredoxin] + [ThiI sulfur-carrier protein]-L-cysteine + a 4-thiouridine in tRNA (rxn49603)
[ThiI sulfur-carrier protein]-S-sulfanyl-L-cysteine (cpd42442): reaction: ATP + H+ + 2 reduced [2Fe-2S]-[ferredoxin] + [ThiI sulfur-carrier protein]-S-sulfanyl-L-cysteine + a uridine in tRNA <=> PPi + AMP + 2 oxidized [2Fe-2S]-[ferredoxin] + [ThiI sulfur-carrier protein]-L-cysteine + a 4-thiouridine in tRNA (rxn49603)
a 4-thiouridine in tRNA (cpd42444): reaction: ATP + H+ + 2 reduced [2Fe-2S]-[ferredoxin] + [ThiI sulfur-carrier protein]-S-sulfanyl-L-cysteine + a uridine in tRNA <=> PPi + AMP + 2 oxidized [2Fe-2S]-[ferredoxin] + [ThiI sulfur-carrier protein]-L-cysteine + a 4-thiouridine in tRNA (rxn49603)
[TtuB sulfur-carrier protein]-Gly-NH-CH2-C(O)SH (cpd42446): reaction: H2O + ATP + 5-methyluridine(54) in tRNA + [TtuB sulfur-carrier protein]-Gly-NH-CH2-C(O)SH <=> PPi + AMP + 2 H+ + [TtuB sulfur-carrier protein]-C-terminal Gly-Gly + 5-methyl-2-thiouridine(54) in tRNA (rxn53354)
(3S)-hydroxy-3-methylglutaryl-[ACP] (cpd42452): reaction: H2O + Acetyl-ACP + 3-oxobutanoyl-[ACP] <=> H+ + ACP + (3S)-hydroxy-3-methylglutaryl-[ACP] (rxn53384)
a 5'-end (N(7)-methyl 5'-triphosphoguanosine)-(2'-O-methyl-purine-ribonucleoside)-(ribonucleotide) in mRNA (cpd42458): reaction: S-Adenosyl-L-methionine + a 5'-end (N(7)-methyl 5'-triphosphoguanosine)-(2'-O-methyl-purine-ribonucleoside)-(ribonucleotide) in mRNA <=> S-Adenosyl-homocysteine + H+ + a 5'-end (N(7)-methyl 5'-triphosphoguanosine)-(2'-O-methyl-purine-ribonucleoside)-(2'-O-methyl-ribonucleotide) in mRNA (rxn53408)
a 5'-end (N(7)-methyl 5'-triphosphoguanosine)-(2'-O-methyl-purine-ribonucleoside)-(2'-O-methyl-ribonucleotide) in mRNA (cpd42459): reaction: S-Adenosyl-L-methionine + a 5'-end (N(7)-methyl 5'-triphosphoguanosine)-(2'-O-methyl-purine-ribonucleoside)-(ribonucleotide) in mRNA <=> S-Adenosyl-homocysteine + H+ + a 5'-end (N(7)-methyl 5'-triphosphoguanosine)-(2'-O-methyl-purine-ribonucleoside)-(2'-O-methyl-ribonucleotide) in mRNA (rxn53408)
isowyosine(37) in tRNA(Phe) (cpd42460): reaction: S-Adenosyl-L-methionine + 4-demethylwyosine(37) in tRNA(Phe) <=> S-Adenosyl-homocysteine + H+ + isowyosine(37) in tRNA(Phe) (rxn53411)
5-methylcytidine(34) in mitochondrial tRNA (cpd42461): reaction: S-Adenosyl-L-methionine + cytidine(34) in mitochondrial tRNA <=> S-Adenosyl-homocysteine + H+ + 5-methylcytidine(34) in mitochondrial tRNA (rxn53415)
cytidine(34) in mitochondrial tRNA (cpd42462): reaction: S-Adenosyl-L-methionine + cytidine(34) in mitochondrial tRNA <=> S-Adenosyl-homocysteine + H+ + 5-methylcytidine(34) in mitochondrial tRNA (rxn53415)
a [peptide]-C-terminal amide (cpd42463): reaction: a [peptide]-C-terminal (2S)-2-hydroxyglycine <=> Glyoxalate + a [peptide]-C-terminal amide (rxn49377)
a [peptide]-C-terminal glycine (cpd42464): reaction: O2 + 2 L-Ascorbate + a [peptide]-C-terminal glycine <=> H2O + 2 Ascorbate radical + a [peptide]-C-terminal (2S)-2-hydroxyglycine (rxn49412)